Potassium channel complex (Kcna1, Kcna2, Kcna6)
Rattus norvegicus, CORUM

K+ channels from the Kv1 subfamily contain four alpha-subunits and combinations from Kv1.1-1.6. The alpha subunit compositions of Kv1.1-containing K+ channel subtypes fractionated from rat brain were investigated. Immunoprecipitation and dissociated cross-linked proteins with IgG specific for each of the alpha-subunits identified Kv1.1, 1.2 and 1.4; this led to assemblies of Kv1.1/1.2 and 1.1/1.4 being established. Kv1.2-enriched channels, purified from rat brain by chromatography on immobilized DTXi, contained Kv1.1, 1.2 and 1.6 indicating an additional Kv1.1-containing oligomer (Kv1.1/1.2/1.6); the notable lack of Kv1.4 excludes a Kv1.1/1.2/1.4 combination.

Synonyms: Kv1.1-Kv1.2-Kv1.6 complex
Functions: potassium channel activity; potassium channel complex; potassium ion transmembrane transport; voltage-gated potassium channel complex
Cell line: rat brain
Purification: chromatography technologies
Reference: PMID 10429208

Subunits (3):
- Kcna2 (potassium voltage-gated channel subfamily A member 2): Potassium voltage-gated channel subfamily A member 2
- Kcna1 (potassium voltage-gated channel subfamily A member 1): Potassium voltage-gated channel subfamily A member 1
- Kcna6 (potassium voltage-gated channel subfamily A member 6): Potassium voltage-gated channel subfamily A member 6
